Pathway figure: Pathways of the unfolded protein response (UPR) activated during endoplasmic reticulum (ER) stress
Paper: Endoplasmic reticulum stress and exosomes secretion in the pathogenesis of inflammatory bowel disease: a concise summary of research findings. Ashiq Shibili P, et al. Front Pharmacol. 2025 Nov 26;16(NA). PMC12689314, F1
Possible Homo sapiens genes, matched automatically to the figure's text: EIF2A, XBP1, ATF4, ATF6

Caption: Pathways of the unfolded protein response (UPR) activated during endoplasmic reticulum (ER) stress. Schematic representation of unfolded protein response (UPR) activation in intestinal epithelial cells under ER stress. Accumulation of misfolded proteins due to hypoxia, oxidative stress, or nutrient deprivation activates three key sensors: PERK, IRE1, and ATF6. PERK phosphorylates eIF2α, inducing ATF4/CHOP-mediated apoptosis and autophagy; IRE1 splices XBP1 mRNA, generating XBP1s that regulate protein folding, ER-associated degradation (ERAD), and inflammation; and ATF6 translocates to the Golgi, where cleavage produces ATF6-N, which upregulates chaperones and lipid biosynthesis to restore ER homeostasis
